Rarres2 (MGI:MGI:1918910)
GO-CAM causal activity model. Organism: Mus musculus.

Annotated activities:
- Rarres2 acts causally upstream of or within brown fat cell differentiation (results in acquisition of features of adipocyte) [direct assay: PMID 18492766]